A drug

Properties
Formula: C22H31N5O5
Exact mass: 445.2325
Mol weight: 445.51

Efficacy
Antifibrosis, Lysophosphatidic acid receptor 1 antagonist

Targets
LPAR1

Pathways of the targets
Neuroactive ligand-receptor interaction (hsa04080)
Gap junction (hsa04540)

The drug described above: Admilparant (JAN/USAN)
KEGG drug D12657

Classification
Target-based classification of drugs > G Protein-coupled receptors > Rhodopsin family > Lysophosphatidic acid > LPAR1

Comment
Treatment of patients with idiopathic pulmonary fibrosis and progressive fibrosing interstitial lung disease

Cross-references
CAS: 2170126-74-4
PubChem: 497621070
